A KEGG ortholog group

Functional classification:
* KEGG Orthology (KO) > Brite Hierarchies > Protein families: signaling and cellular processes > Exosome
* KEGG Orthology (KO) > Brite Hierarchies > Protein families: signaling and cellular processes > CD molecules
* Exosome > Exosomal proteins > Exosomal proteins of breast cancer cells
* Exosome > Exosomal proteins > Exosomal proteins of colorectal cancer cells
* Exosome > Exosomal proteins > Exosomal proteins of bladder cancer cells
* CD molecules > Proteins

This ortholog is prostaglandin F2 receptor negative regulator.
KEGG ortholog K06729
Symbol: PTGFRN, CD315

Genes in model organisms:
* Homo sapiens (human): PTGFRN
* Mus musculus (house mouse): Ptgfrn
* Rattus norvegicus (rat): Ptgfrn
* Danio rerio (zebrafish): ptgfrnb

References:
* Weng L et al. The monoclonal antibodies 18d7/91f2 recognize a receptor regulatory protein on mouse bone marrow stromal cells. J Bone Miner Res 15:1286-300 (2000) doi:10.1359/jbmr.2000.15.7.1286
